One subsystem of Torres2019 - Contextualized P. pastoris GSMM under glucose growth and various oxygenation levels (BioModels MODEL1910040001), a genome-scale metabolic model of Komagataella pastoris: 6 reactions and 4 genes.

- H2O + N-Acetylornithine => Acetate + Ornithine in the cytosol. acetylornithine deacetylase (EC 3.5.1.14), encoded by COBRAProtein337 [PAS_chr1-1_0129]. Closed in the default model.
- 4-Hydroxy-2-oxoglutarate => Pyruvate + Glyoxylate in the cytosol. 2-dehydro-3-deoxy-phosphogluconate aldolase (EC 4.1.3.16), no gene assigned.
- 2 H+ + NADH + 1-Pyrroline-5-carboxylate => NAD+ + L-Proline in the cytosol. pyrroline-5-carboxylate reductase (m) (EC 1.5.1.2), encoded by COBRAProtein206 [PAS_chr4_0398].
- 2-Oxoglutarate + Oxygen + L-Proline => CO2 + Succinate + trans-4-Hydroxy-L-proline in the cytosol. L-Proline,2-oxoglutarate:oxygen oxidoreductase (4-hydroxylating) (ER) (EC 1.14.11.2), no gene assigned.
- H2O + NAD+ + L-Glutamate 5-semialdehyde <=> 2 H+ + NADH + L-Glutamate in the mitochondria. puta3 (EC 1.5.1.12), encoded by COBRAProtein484 [PAS_chr2-1_0853] or COBRAProtein485 [PAS_chr4_0254].
- L-Glutamate 5-semialdehyde <=> H2O + H+ + 1-Pyrroline-5-carboxylate in the mitochondria. L-glutamate 5-semialdehyde dehydratase (spontaneous), no gene assigned.

Genes: COBRAProtein337, COBRAProtein206, COBRAProtein484, COBRAProtein485

Subsystem: Arginine and proline metabolism